Candidate Homo sapiens genes, from OCR of the figure and alias matching: TBX20, HEY1, HEY2, NOTCH1, NPPA, TBX2, TBX3, BMP2, HAS2, VCAN, POSTN, HEYL, TGFB2, MSX2, MSX1, TWIST1, BMP10, VEGFA, ERBB2, ERBB4, ADAMTS1, HAND2, NRG1

Caption: The same signaling pathway (Notch) can produce different effects based on location during early development (E9–E14 in mouse). In the AVC, myocardial cells have high BMP2/TBX2 levels. This represses expression of chamber markers (Nppa/Cx40) and leads to high activation of the Notch pathway in endocardial cells, resulting in EndoMT, ECM cardiac jelly deposition, and cushion formation. By contrast, Bmp2/Tbx2 is lowly expressed in ventricular chamber myocardium and Notch activation in endocardial cells is lower; thus, EndoMT does not occur. Instead, Notch activates Nrg1 via EphrinB2 and Hand2 to induce trabeculation and expression of Bmp10 in myocardium. A correct balance between Nrg1-regulated ECM synthesis and Notch1-regulated ECM degradation is necessary for normal trabeculation to occur. Vcan: Versican, Postn: Periostin, VECad: VE cadherin, Mfng: Manic fringe, Nrg1: Neuregulin.
Paper: Endocardial Regulation of Cardiac Development. Lara Feulner, et al. J Cardiovasc Dev Dis. 2022 May;9(5):122. PMC9144171, F3
Pathway figure: Endocardial Regulation of Cardiac Development
